# Benzyl (2R,3S)-2-methyl-3-hydroxybutanoate
KEGG compound C04561

Properties
* Formula: C12H16O3
* Exact mass: 208.1099
* Mol weight: 208.2536

Reactions
* Benzyl (2R,3S)-2-methyl-3-hydroxybutanoate + NADP+ <=> Benzyl 2-methyl-3-oxobutanoate + NADPH + H+ (R04370, EC 1.1.1.217)

Cross-references
* PubChem: 7164
* ChEBI: 16239
* NIKKAJI: J2.751.660B
